LPS core biosynthesis in Chlamydia trachomatis serovar A (strain ATCC VR-571B / DSM 19440 / HAR-13)

Class: Bacterial outer membrane biogenesis

Member: 3-deoxy-D-manno-octulosonic acid transferase, gene waaA (CTA_0228), UniProt Q3KMF4, EC 2.4.99.12, 2.4.99.13, 2.4.99.14
  lipid IVA (E. coli) + CMP-3-deoxy-beta-D-manno-octulosonate = alpha-Kdo-(2->6)-lipid IVA (E. coli) + CMP + H(+) [RHEA:28066]
  alpha-Kdo-(2->6)-lipid IVA (E. coli) + CMP-3-deoxy-beta-D-manno-octulosonate = alpha-Kdo-(2->4)-alpha-Kdo-(2->6)-lipid IVA (E. coli) + CMP + H(+) [RHEA:28062]
  alpha-Kdo-(2->4)-alpha-Kdo-(2->6)-lipid IVA (E. coli) + CMP-3-deoxy-beta-D-manno-octulosonate = alpha-Kdo-(2->8)-alpha-Kdo-(2->4)-alpha-Kdo-(2->6)-lipid IVA (E. coli) + CMP + H(+) [RHEA:28154]
  Location: Cell inner membrane; Single-pass membrane protein; Cytoplasmic side
  Function: Involved in lipopolysaccharide (LPS) biosynthesis. Catalyzes the transfer of three 3-deoxy-D-manno-octulosonate (Kdo) residues from CMP-Kdo to lipid IV(A), the tetraacyldisaccharide-1,4'-bisphosphate precursor of lipid A. Thus generates the genus-specific LPS epitope of Chlamydia, composed of the trisaccharide alpha-Kdo-(2->8)-alpha-Kdo-(2->4)-alpha-Kdo.
